# AT2G18370, non-specific lipid-transfer protein 8 (Arabidopsis thaliana)

Lipid-related gene in the LIPID MAPS Proteome Database (LMP010674). Gene ID 816352. UniProt Q9ZPW9.

Synonyms: T30D6.12; T30D6_12
Alternate names: non-specific lipid-transfer protein 8
Summary: Predicted to encode a PR (pathogenesis-related) protein. Belongs to the lipid transfer protein (PR-14) family with the following members: At2g38540/LTP1, At2g38530/LTP2, At5g59320/LTP3, At5g59310/LTP4, At3g51600/LTP5, At3g08770/LTP6, At2g15050/LTP7, At2g18370/LTP8, At2g15325/LTP9, At5g01870/LTP10, At4g33355/LTP11, At3g51590/LTP12, At5g44265/LTP13, At5g62065/LTP14, At4g08530/LTP15.
Function: Plant non-specific lipid-transfer proteins transfer phospholipids as well as galactolipids across membranes. May play a role in wax or cutin deposition in the cell walls of expanding epidermal cells and certain secretory tissues (By similarity). {ECO:0000250}.
Similarity: Belongs to the plant LTP family. {ECO:0000305}.
GO function: lipid binding (IEA)
GO process: lipid transport (IEA)
Domains: Bifunctional inhibitor/plant lipid transfer protein/seed storage helical domain; Plant lipid transfer protein/Par allergen